FAD synthetase (FAD synthase, flad1, UniProt Q68EH8)

Organism: Danio rerio
EC: 2.7.7.2

Function
Catalyzes the adenylation of flavin mononucleotide (FMN) to form flavin adenine dinucleotide (FAD) coenzyme.

Reactions catalysed
Adenosine triphosphate + Flavin Mononucleotide => Pyrophosphate + FAD